One subsystem of iECO103_1326, a genome-scale metabolic model of Escherichia coli O103:H2 str. 12009: 228 reactions and 180 genes (part 1 of 2).

1. Acyl-carrier protein synthase, EC 2.7.8.7
   Apoprotein + CoA -> Acyl carrier protein + H+ + Adenosine 3',5'-bisphosphate  (cytosol)
   Genes: acpT [ECO103_4195] or acpS [ECO103_3141]

2. 4-amino-4-deoxychorismate synthase, EC 2.6.1.85
   Chorismate + L-Glutamine -> 4-amino-4-deoxychorismate + L-Glutamate  (cytosol)
   Genes: pabA [ECO103_4079] and pabB [ECO103_2001]

3. 4-aminobenzoate synthase, EC 4.1.3.38
   4-amino-4-deoxychorismate -> 4-Aminobenzoate + H+ + Pyruvate  (cytosol)
   Genes: pabC [ECO103_1141]

4. Dihydropteroate synthase, EC 2.5.1.15
   4-Aminobenzoate + 6-hydroxymethyl-dihydropterin pyrophosphate -> Dihydropteroate + Diphosphate  (cytosol)
   Genes: folP [ECO103_3924]

5. Dihydrofolate synthase, EC 6.3.2.12, 6.3.2.17
   ATP + Dihydropteroate + L-Glutamate -> ADP + 7,8-Dihydrofolate + H+ + Phosphate  (cytosol)
   Genes: folC [ECO103_2779]

6. Dihydrofolate reductase, EC 1.5.1.3
   7,8-Dihydrofolate + H+ + NADPH <-> NADP+ + 5,6,7,8-Tetrahydrofolate  (cytosol)
   Genes: folM [ECO103_1746] or folA [ECO103_0051]

7. 1-deoxy-D-xylulose 5-phosphate synthase, EC 2.2.1.7
   Glyceraldehyde 3-phosphate + H+ + Pyruvate -> CO2 + 1-deoxy-D-xylulose 5-phosphate  (cytosol)
   Genes: dxs [ECO103_0394]

8. 1-deoxy-D-xylulose reductoisomerase, EC 1.1.1.267
   1-deoxy-D-xylulose 5-phosphate + H+ + NADPH -> 2-C-methyl-D-erythritol 4-phosphate + NADP+  (cytosol)
   Genes: dxr [ECO103_0171]

9. 2-C-methyl-D-erythritol 4-phosphate cytidylyltransferase, EC 2.7.7.60
   2-C-methyl-D-erythritol 4-phosphate + CTP + H+ -> 4-(cytidine 5'-diphospho)-2-C-methyl-D-erythritol + Diphosphate  (cytosol)
   Genes: ispD [ECO103_3289]

10. 4-(cytidine 5'-diphospho)-2-C-methyl-D-erythritol kinase, EC 2.7.1.148
   4-(cytidine 5'-diphospho)-2-C-methyl-D-erythritol + ATP -> 2-phospho-4-(cytidine 5'-diphospho)-2-C-methyl-D-erythritol + ADP + H+  (cytosol)
   Genes: ispE [ECO103_1310]

11. 2-C-methyl-D-erythritol 2,4-cyclodiphosphate synthase, EC 4.6.1.12
   2-phospho-4-(cytidine 5'-diphospho)-2-C-methyl-D-erythritol -> 2-C-methyl-D-erythritol 2,4-cyclodiphosphate + CMP  (cytosol)
   Genes: ispF [ECO103_3288]

12. 2C-methyl-D-erythritol 2,4 cyclodiphosphate dehydratase
   2-C-methyl-D-erythritol 2,4-cyclodiphosphate + 2 Flavodoxin reduced + H+ -> 2 Flavodoxin semi oxidized + 1-hydroxy-2-methyl-2-(E)-butenyl 4-diphosphate + H2O  (cytosol)
   Genes: (fldB [ECO103_3470] and ispG [ECO103_3032]) or (fldA [ECO103_0681] and ispG [ECO103_3032])

13. 1-hydroxy-2-methyl-2-(E)-butenyl 4-diphosphate reductase (dmpp), EC 1.17.1.2
   1-hydroxy-2-methyl-2-(E)-butenyl 4-diphosphate + H+ + NADH -> Dimethylallyl diphosphate + H2O + NAD+  (cytosol)
   Genes: ispH [ECO103_0030]

14. Dimethylallyltranstransferase, EC 2.5.1.1
   Dimethylallyl diphosphate + Isopentenyl diphosphate -> Geranyl diphosphate + Diphosphate  (cytosol)
   Genes: ispA [ECO103_0395]

15. Geranyltranstransferase, EC 2.5.1.10
   Geranyl diphosphate + Isopentenyl diphosphate -> Farnesyl diphosphate + Diphosphate  (cytosol)
   Genes: ispA [ECO103_0395]

16. Heme O synthase, EC 2.5.1.-
   Farnesyl diphosphate + H2O + Protoheme -> Heme O + Diphosphate  (cytosol)
   Genes: cyoE [ECO103_0405]

17. Octaprenyl pyrophosphate synthase, EC 2.5.1.90
   Farnesyl diphosphate + 5 Isopentenyl diphosphate -> All-trans-Octaprenyl diphosphate + 5 Diphosphate  (cytosol)
   Genes: ispB [ECO103_3934]

18. 1,4-dihydroxy-2-naphthoate octaprenyltransferase, EC 2.5.1.74
   1,4-Dihydroxy-2-naphthoate + H+ + All-trans-Octaprenyl diphosphate -> 2-Demethylmenaquinol 8 + CO2 + Diphosphate  (cytosol)
   Genes: menA [ECO103_4598]

19. S-adenosylmethione:2-demthylmenaquinole methyltransferase (menaquinone 8), EC 2.1.1.163
   2-Demethylmenaquinol 8 + S-Adenosyl-L-methionine -> S-Adenosyl-L-homocysteine + H+ + Menaquinol 8  (cytosol)
   Genes: ubiE [ECO103_4330]

20. Hydroxybenzoate octaprenyltransferase, EC 2.5.1.39
   4-Hydroxybenzoate + All-trans-Octaprenyl diphosphate -> 3-Octaprenyl-4-hydroxybenzoate + Diphosphate  (cytosol)
   Genes: ubiA [ECO103_4789]

21. Octaprenyl-hydroxybenzoate decarboxylase, EC 4.1.1.98
   3-Octaprenyl-4-hydroxybenzoate + H+ -> 2-Octaprenylphenol + CO2  (cytosol)
   Genes: ubiD [ECO103_4322] and ubiX [ECO103_2775]

22. 2-Octaprenylphenol hydroxylase
   2-Octaprenylphenol + 0.5 O2 -> 2-Octaprenyl-6-hydroxyphenol  (cytosol)
   Genes: ubiB [ECO103_4328]

23. 2-octaprenyl-6-hydroxyphenol methylase, EC 2.1.1.222
   2-Octaprenyl-6-hydroxyphenol + S-Adenosyl-L-methionine -> 2-Octaprenyl-6-methoxyphenol + S-Adenosyl-L-homocysteine + H+  (cytosol)
   Genes: ubiG [ECO103_2701]

24. 2-octaprenyl-6-methoxyphenol hydroxylase
   2-Octaprenyl-6-methoxyphenol + 0.5 O2 -> 2-Octaprenyl-6-methoxy-1,4-benzoquinol  (cytosol)
   Genes: ubiH [ECO103_3483]

25. 2-Octaprenyl-6-methoxy-benzoquinol methylase, EC 2.1.1.201
   2-Octaprenyl-6-methoxy-1,4-benzoquinol + S-Adenosyl-L-methionine -> 2-Octaprenyl-3-methyl-6-methoxy- 1,4-benzoquinol + S-Adenosyl-L-homocysteine + H+  (cytosol)
   Genes: ubiE [ECO103_4330]

26. 2-Octaprenyl-3-methyl-6-methoxy-1,4-benzoquinol hydroxylase
   2-Octaprenyl-3-methyl-6-methoxy- 1,4-benzoquinol + 0.5 O2 -> 2-Octaprenyl-3-methyl-5-hydroxy-6-methoxy-1,4-benzoquinol  (cytosol)
   Genes: ubiF [ECO103_0669]

27. 3-Dimethylubiquinonol 3-methyltransferase, EC 2.1.1.64
   2-Octaprenyl-3-methyl-5-hydroxy-6-methoxy-1,4-benzoquinol + S-Adenosyl-L-methionine -> S-Adenosyl-L-homocysteine + H+ + Ubiquinol-8  (cytosol)
   Genes: ubiG [ECO103_2701]

28. 2-Octaprenyl-3-methyl-6-methoxy-1,4-benzoquinol hydroxylase (anaerobic)
   2-Octaprenyl-3-methyl-6-methoxy- 1,4-benzoquinol + 2 ATP + 3 H2O + NAD+ -> 2-Octaprenyl-3-methyl-5-hydroxy-6-methoxy-1,4-benzoquinol + 2 ADP + 3 H+ + NADH + 2 Phosphate  (cytosol)

29. 2-octaprenyl-6-methoxyphenol hydroxylase (anaerobic)
   2-Octaprenyl-6-methoxyphenol + 2 ATP + 3 H2O + NAD+ -> 2-Octaprenyl-6-methoxy-1,4-benzoquinol + 2 ADP + 3 H+ + NADH + 2 Phosphate  (cytosol)

30. 2-Octaprenylphenol hydroxylase (anaerobic)
   2-Octaprenylphenol + 2 ATP + 3 H2O + NAD+ -> 2-Octaprenyl-6-hydroxyphenol + 2 ADP + 3 H+ + NADH + 2 Phosphate  (cytosol)

31. Undecaprenyl diphosphate synthase, EC 2.5.1.31
   Farnesyl diphosphate + 8 Isopentenyl diphosphate -> 8 Diphosphate + Undecaprenyl diphosphate  (cytosol)
   Genes: ispU [ECO103_0172]

32. Isopentenyl-diphosphate D-isomerase, EC 5.3.3.2
   Isopentenyl diphosphate <-> Dimethylallyl diphosphate  (cytosol)
   Genes: idi [ECO103_3464]

33. 1-hydroxy-2-methyl-2-(E)-butenyl 4-diphosphate reductase (ipdp), EC 1.17.1.2
   1-hydroxy-2-methyl-2-(E)-butenyl 4-diphosphate + H+ + NADH -> H2O + Isopentenyl diphosphate + NAD+  (cytosol)
   Genes: ispH [ECO103_0030]

34. 2C-methyl-D-erythritol 2,4 cyclodiphosphate dehydratase
   2-C-methyl-D-erythritol 2,4-cyclodiphosphate + NADH -> 1-hydroxy-2-methyl-2-(E)-butenyl 4-diphosphate + H2O + NAD+  (cytosol)
   Genes: ispG [ECO103_3032]

35. Pyridoxine 5'-phosphate synthase
   1-deoxy-D-xylulose 5-phosphate + NAD+ + O-Phospho-4-hydroxy-L-threonine -> CO2 + 2 H2O + H+ + NADH + Pyridoxine 5'-phosphate + Phosphate  (cytosol)
   Genes: pdxA [ECO103_0055] and pdxJ [ECO103_3142]

36. Pyridoxine 5'-phosphate oxidase, EC 1.4.3.5
   O2 + Pyridoxine 5'-phosphate -> Hydrogen peroxide + Pyridoxal 5'-phosphate  (cytosol)
   Genes: pdxH [ECO103_1779]

37. D-alanine transaminase
   D-Alanine + Pyridoxal 5'-phosphate -> Pyridoxamine 5'-phosphate + Pyruvate  (cytosol)
   Genes: glyA [ECO103_3072] or ltaE [ECO103_0914]

38. Hypothetical enyme, EC 3.1.3.74
   H2O + Pyridoxamine 5'-phosphate -> Phosphate + Pyridoxamine  (cytosol)

39. Pyridoxamine kinase, EC 2.7.1.35
   ATP + Pyridoxamine -> ADP + H+ + Pyridoxamine 5'-phosphate  (cytosol)
   Genes: pdxK [ECO103_2937]

40. Pyridoxamine 5'-phosphate oxidase, EC 1.4.3.5
   H2O + O2 + Pyridoxamine 5'-phosphate -> Hydrogen peroxide + Ammonium + Pyridoxal 5'-phosphate  (cytosol)
   Genes: pdxH [ECO103_1779]

41. Alanine transaminase
   L-Alanine + Pyridoxal 5'-phosphate -> Pyridoxamine 5'-phosphate + Pyruvate  (cytosol)
   Genes: ltaE [ECO103_0914] or glyA [ECO103_3072]

42. Pyridoxal 5-phosphate phosphatase, EC 3.1.3.74
   H2O + Pyridoxal 5'-phosphate -> Phosphate + Pyridoxal  (cytosol)
   Genes: cof [ECO103_0423] or yigL [ECO103_4337] or ybhA [ECO103_0754]

43. Pyridoxal kinase, EC 2.7.1.35
   ATP + Pyridoxal -> ADP + H+ + Pyridoxal 5'-phosphate  (cytosol)
   Genes: pdxY [ECO103_1777] or pdxK [ECO103_2937]

44. Pyridoxine 5-phosphate phosphatase, EC 3.1.3.74
   H2O + Pyridoxine 5'-phosphate -> Phosphate + Pyridoxine  (cytosol)
   Genes: ybhA [ECO103_0754]

45. Pyridoxine kinase, EC 2.7.1.35
   ATP + Pyridoxine -> ADP + H+ + Pyridoxine 5'-phosphate  (cytosol)
   Genes: pdxK [ECO103_2937]

46. Pyridoxine 5'-phosphate oxidase (anaerboic
   NAD+ + Pyridoxine 5'-phosphate -> H+ + NADH + Pyridoxal 5'-phosphate  (cytosol)

47. Thiazole phosphate synthesis
   ATP + Dehydroglycine + 1-deoxy-D-xylulose 5-phosphate + H+ + IscS with bound sulfur + NADPH -> 4-Methyl-5-(2-phosphoethyl)-thiazole + AMP + CO2 + 2 H2O + IscS sulfur acceptor protein + NADP+ + Diphosphate  (cytosol)
   Genes: iscS [ECO103_3047] and thiF [ECO103_4741] and thiH [ECO103_4738] and thiI [ECO103_0397] and thiS [ECO103_4740]

48. Thiamine-phosphate diphosphorylase, EC 2.5.1.3
   2-Methyl-4-amino-5-hydroxymethylpyrimidine diphosphate + 4-Methyl-5-(2-phosphoethyl)-thiazole + H+ -> Diphosphate + Thiamin monophosphate  (cytosol)
   Genes: thiE [ECO103_4742]

49. Thiamine-phosphate kinase, EC 2.7.4.16
   ATP + Thiamin monophosphate -> ADP + Thiamine diphosphate  (cytosol)
   Genes: thiL [ECO103_0391]

50. Thiamin pyrophosphatase, EC 3.6.1.-, 3.6.1.15
   H2O + Thiamine diphosphate -> H+ + Phosphate + Thiamin monophosphate  (cytosol)
   Genes: ymfB [ECO103_1258]

51. ThDP adenylyl transferase, EC 2.7.7
   ADP + H+ + Thiamine diphosphate -> Adenosine thiamine triphosphate + Phosphate  (cytosol)

52. ISC Cysteine desulfuration
   L-Cysteine + IscS sulfur acceptor protein -> L-Alanine + IscS with bound sulfur  (cytosol)
   Genes: iscS [ECO103_3047]

53. 8-amino-7-oxononanoate synthase, EC 2.3.1.47
   L-Alanine + Pimeloyl-[acyl-carrier protein] -> 8-Amino-7-oxononanoate + Acyl carrier protein + CO2  (cytosol)
   Genes: bioF [ECO103_0811]

54. Adenosylmethionine-8-amino-7-oxononanoate transaminase, EC 2.6.1.62
   8-Amino-7-oxononanoate + S-Adenosyl-L-methionine <-> S-Adenosyl-4-methylthio-2-oxobutanoate + 7,8-Diaminononanoate  (cytosol)
   Genes: bioA [ECO103_0809]

55. Dethiobiotin synthase, EC 6.3.3.3
   ATP + CO2 + 7,8-Diaminononanoate -> ADP + Dethiobiotin + 3 H+ + Phosphate  (cytosol)
   Genes: bioD [ECO103_0813]

56. Biotin synthase
   [2Fe-2S] iron-sulfur cluster + S-Adenosyl-L-methionine + Dethiobiotin -> [2Fe-1S] desulfurated iron-sulfur cluster + Biotin + 5'-Deoxyadenosine + H+ + L-Methionine  (cytosol)
   Genes: bioB [ECO103_0810]

57. ISC [2Fe-2S] regeneration
   [2Fe-1S] desulfurated iron-sulfur cluster + IscS with bound sulfur + IscU scaffold protein -> 4 H+ + IscS sulfur acceptor protein + IscU with bound [2Fe-2S] cluster  (cytosol)
   Genes: iscS [ECO103_3047] and iscU [ECO103_3046]

58. ISC [2Fe-2S] Synthesis II
   FADH2 + 2 Fe2+ + 2 IscS with bound sulfur + IscU with bound [2Fe-2S] cluster -> FAD + 6 H+ + 2 IscS sulfur acceptor protein + IscU with two bound [2Fe-2S] clusters  (cytosol)
   Genes: cyaY [ECO103_4360] and iscS [ECO103_3047] and iscU [ECO103_3046]

59. ISC [4Fe-4S] Reduction
   FADH2 + 2 H+ + IscU with two bound [2Fe-2S] clusters -> FAD + IscU with bound [4Fe-4S] cluster  (cytosol)
   Genes: iscU [ECO103_3046]

60. ISC [4Fe-4S] Transfer
   4 H+ + IscU with bound [4Fe-4S] cluster -> [4Fe-4S] iron-sulfur cluster + IscU scaffold protein  (cytosol)
   Genes: iscA [ECO103_3045] and iscU [ECO103_3046]

61. Iron-sulfur cluster damage (peroxide, spontaneous)
   2 [4Fe-4S] iron-sulfur cluster + Hydrogen peroxide + 2 H+ -> 2 [3Fe-4S] damaged iron-sulfur cluster + 2 Iron (Fe3+) + 2 H2O  (cytosol)
   Genes: none (spontaneous)

62. Iron-sulfur cluster repair
   [3Fe-4S] damaged iron-sulfur cluster + Fe2+ -> [4Fe-4S] iron-sulfur cluster  (cytosol)
   Genes: ytfE [ECO103_5008]

63. Iron-sulfur cluster damage (nitrous oxide, spontaneous)
   2 [4Fe-4S] iron-sulfur cluster + 2 H+ + 2 Nitric oxide -> 2 [3Fe-4S] damaged iron-sulfur cluster + 2 Iron (Fe3+) + H2O + Nitrous oxide  (cytosol)
   Genes: none (spontaneous)

64. Fe(III) reduction
   FADH2 + 2 Iron (Fe3+) -> FAD + 2 Fe2+ + 2 H+  (cytosol)
   Genes: fre [ECO103_4321]

65. Ferrochelatase, EC 4.99.1.1
   Fe2+ + Protoporphyrin -> 2 H+ + Protoheme  (cytosol)
   Genes: hemH [ECO103_0451]

66. ISC [2Fe-2S] Synthesis
   FADH2 + 2 Fe2+ + 2 IscS with bound sulfur + IscU scaffold protein -> FAD + 6 H+ + 2 IscS sulfur acceptor protein + IscU with bound [2Fe-2S] cluster  (cytosol)
   Genes: cyaY [ECO103_4360] and iscS [ECO103_3047] and iscU [ECO103_3046]

67. ISC [2Fe-2S] Transfer
   4 H+ + IscU with bound [2Fe-2S] cluster -> [2Fe-2S] iron-sulfur cluster + IscU scaffold protein  (cytosol)
   Genes: iscA [ECO103_3045] and iscU [ECO103_3046]

68. SUF [2Fe-2S] Synthesis
   ATP + FADH2 + 2 Fe2+ + H2O + SufBCD scaffold complex + 2 SufSE with bound sulfur -> ADP + FAD + 7 H+ + Phosphate + SufBCD with bound [2Fe-2S] cluster + 2 SufSE sulfur acceptor complex  (cytosol)
   Genes: cyaY [ECO103_4360] and sufB [ECO103_1826] and sufC [ECO103_1825] and sufD [ECO103_1824] and sufE [ECO103_1822] and sufS [ECO103_1823]

69. SUF [2Fe-2S] Synthesis II
   ATP + FADH2 + 2 Fe2+ + H2O + SufBCD with bound [2Fe-2S] cluster + 2 SufSE with bound sulfur -> ADP + FAD + 7 H+ + Phosphate + SufBCD with two bound [2Fe-2S] clusters + 2 SufSE sulfur acceptor complex  (cytosol)
   Genes: cyaY [ECO103_4360] and sufB [ECO103_1826] and sufC [ECO103_1825] and sufD [ECO103_1824] and sufE [ECO103_1822] and sufS [ECO103_1823]

70. SUF [4Fe-4S] Reduction
   FADH2 + 2 H+ + SufBCD with two bound [2Fe-2S] clusters -> FAD + SufBCD with bound [4Fe-4S] cluster  (cytosol)
   Genes: sufB [ECO103_1826] and sufC [ECO103_1825] and sufD [ECO103_1824]

71. SUF [4Fe-4S] Transfer
   4 H+ + SufBCD with bound [4Fe-4S] cluster -> [4Fe-4S] iron-sulfur cluster + SufBCD scaffold complex  (cytosol)
   Genes: sufA [ECO103_1827] and sufB [ECO103_1826] and sufC [ECO103_1825] and sufD [ECO103_1824]

72. Lipoate synthase
   [4Fe-4S] iron-sulfur cluster + 2 S-Adenosyl-L-methionine + H+ + NAD+ + Octanoate (protein bound) -> [2Fe-2S] iron-sulfur cluster + 2 5'-Deoxyadenosine + 2 Fe2+ + Lipoate (protein bound) + 2 L-Methionine + NADH  (cytosol)
   Genes: lipA [ECO103_0635]

73. 5'-deoxyadenosine nuclosidase
   5'-Deoxyadenosine + H2O -> 5'-deoxyribose + Adenine  (cytosol)
   Genes: pfs [ECO103_0159]

74. Sirohydrochlorin ferrochelatase, EC 4.99.1.4
   Fe2+ + Sirohydrochlorin -> 3 H+ + Siroheme  (cytosol)
   Genes: cysG [ECO103_4087]

75. SUF [2Fe-2S] regeneration
   [2Fe-1S] desulfurated iron-sulfur cluster + ATP + H2O + SufBCD scaffold complex + SufSE with bound sulfur -> ADP + 5 H+ + Phosphate + SufBCD with bound [2Fe-2S] cluster + SufSE sulfur acceptor complex  (cytosol)
   Genes: sufB [ECO103_1826] and sufC [ECO103_1825] and sufD [ECO103_1824] and sufE [ECO103_1822] and sufS [ECO103_1823]

76. SUF [2Fe-2S] Transfer
   4 H+ + SufBCD with bound [2Fe-2S] cluster -> [2Fe-2S] iron-sulfur cluster + SufBCD scaffold complex  (cytosol)
   Genes: sufA [ECO103_1827] and sufB [ECO103_1826] and sufC [ECO103_1825] and sufD [ECO103_1824]

77. SUF Cysteine desulfuration
   L-Cysteine + SufSE sulfur acceptor complex -> L-Alanine + SufSE with bound sulfur  (cytosol)
   Genes: sufE [ECO103_1822] and sufS [ECO103_1823]

78. MoaD sulfuration (nadh, assumed)
   IscS with bound sulfur + MoaD Protein with bound AMP + NADH -> AMP + IscS sulfur acceptor protein + MoaD Protein with thiocarboxylate + NAD+  (cytosol)
   Genes: iscS [ECO103_3047] and moaD [ECO103_0819]

79. Molybdopterin synthase
   Cyclic pyranopterin monophosphate + Copper + 2 MoaD Protein with thiocarboxylate -> 5 H+ + 2 MoaD Protein with carboxylate + Molybdopterin  (cytosol)
   Genes: moaD [ECO103_0819] and moaE [ECO103_0820]

80. Molybdopterin synthase sulfurylase
   ATP + H+ + MoaD Protein with carboxylate -> MoaD Protein with bound AMP + Diphosphate  (cytosol)
   Genes: moeB [ECO103_0870]

81. Molybdopterin adenylyltransferase, EC 2.7.7.75
   ATP + H+ + Molybdopterin -> Adenylated molybdopterin + Diphosphate  (cytosol)
   Genes: mog [ECO103_0010]

82. Bis-molybdenum cofactor synthase
   Molybdenum cofactor + Adenylated molybdopterin -> AMP + Bis-molybdenum cofactor + Copper  (cytosol)
   Genes: moeA [ECO103_0871]

83. Bis-molybdopterin guanine dinucleotide synthase (single GDP)
   Bis-molybdenum cofactor + GTP + H+ -> Bis-molybdopterin mono-guanine dinucleotide + Diphosphate  (cytosol)
   Genes: mobA [ECO103_4313] or (mobA [ECO103_4313] and mobB [ECO103_4314])

84. Bis-molybdopterin guanine dinucleotide synthase
   Bis-molybdopterin mono-guanine dinucleotide + GTP + H+ -> Bis-molybdopterin guanine dinucleotide + Diphosphate  (cytosol)
   Genes: mobA [ECO103_4313] or (mobA [ECO103_4313] and mobB [ECO103_4314])

85. Tungsten bispterin cofactor synthase
   Adenylated molybdopterin + Tungsten binding cofactor -> AMP + Tungsten bispterin cofactor + Copper  (cytosol)
   Genes: moeA [ECO103_0871]

86. Tungsten bispterin guanine dinucleotide synthase (single GDP)
   Tungsten bispterin cofactor + GTP + H+ -> Tungsten bispterin cofactor mono-guanine dinucleotide + Diphosphate  (cytosol)
   Genes: mobA [ECO103_4313] or (mobA [ECO103_4313] and mobB [ECO103_4314])

87. Tungsten bispterin guanine dinucleotide synthase
   Tungsten bispterin cofactor mono-guanine dinucleotide + GTP + H+ -> Tungsten bispterin cofactor guanine dinucleotide + Diphosphate  (cytosol)
   Genes: mobA [ECO103_4313] or (mobA [ECO103_4313] and mobB [ECO103_4314])

88. Molybdenum cofactor synthase
   2 H+ + Molybdate + Adenylated molybdopterin -> AMP + Copper + H2O + Molybdenum cofactor  (cytosol)
   Genes: moeA [ECO103_0871]

89. Molybdopterin guanine dinucleotide synthase
   GTP + H+ + Molybdenum cofactor -> Molybdopterin guanine dinucleotide + Diphosphate  (cytosol)
   Genes: mobA [ECO103_4313] or (mobA [ECO103_4313] and mobB [ECO103_4314])

90. Molybdopterin cytidine dinucleotide synthase
   CTP + H+ + Molybdenum cofactor -> Molybdopterin cytosine dinucleotide + Diphosphate  (cytosol)
   Genes: ygfJ [ECO103_3452]

91. Tungsten pterin cofactor synthase
   2 H+ + Adenylated molybdopterin + Tungstate -> AMP + Copper + H2O + Tungsten binding cofactor  (cytosol)
   Genes: moeA [ECO103_0871]

92. Thiazole phosphate synthesis
   ATP + L-Cysteine + 1-deoxy-D-xylulose 5-phosphate + L-Tyrosine -> 4-Hydroxy-benzyl alcohol + 4-Methyl-5-(2-phosphoethyl)-thiazole + L-Alanine + AMP + CO2 + H2O + H+ + Diphosphate  (cytosol)
   Genes: iscS [ECO103_3047] and thiF [ECO103_4741] and (thiH [ECO103_4738] and thiG [ECO103_4739]) and thiI [ECO103_0397] and thiS [ECO103_4740]

93. Gamma-glutamylcysteine synthetase, EC 6.3.2.2
   ATP + L-Cysteine + L-Glutamate -> ADP + Gamma-L-Glutamyl-L-cysteine + H+ + Phosphate  (cytosol)
   Genes: gshA [ECO103_3228]

94. Glutathione synthetase, EC 6.3.2.3
   ATP + Gamma-L-Glutamyl-L-cysteine + Glycine -> ADP + Reduced glutathione + H+ + Phosphate  (cytosol)
   Genes: gshB [ECO103_3527]

95. Formaldehyde glutathione ligase (spontaneous), EC 4.4.1.22
   Formaldehyde + Reduced glutathione <-> Hydroxymethylglutathione  (cytosol)
   Genes: none (spontaneous)

96. Formaldehyde dehydrogenase, EC 1.1.1.284
   Hydroxymethylglutathione + NAD+ <-> S-Formylglutathione + H+ + NADH  (cytosol)
   Genes: frmA [ECO103_0338]

97. S-Formylglutathione hydralase, EC 3.1.2.12
   S-Formylglutathione + H2O -> Formate + Reduced glutathione + H+  (cytosol)
   Genes: yeiG [ECO103_2629] or frmB [ECO103_0337]

98. Glutathione oxidoreductase, EC 1.8.1.7
   Oxidized glutathione + H+ + NADPH <-> 2 Reduced glutathione + NADP+  (cytosol)
   Genes: gor [ECO103_4226]

99. Glutamyl-tRNA synthetase, EC 6.1.1.17, 6.1.1.24
   ATP + L-Glutamate + TRNA (Glu) -> AMP + L-Glutamyl-tRNA(Glu) + Diphosphate  (cytosol)
   Genes: gltX [ECO103_2922]

100. Glutamyl-tRNA reductase, EC 1.2.1.70
   L-Glutamyl-tRNA(Glu) + H+ + NADPH -> L-Glutamate 1-semialdehyde + NADP+ + TRNA (Glu)  (cytosol)
   Genes: hemA [ECO103_1312]

101. Glutamate-1-semialdehyde aminotransferase, EC 5.4.3.8
   L-Glutamate 1-semialdehyde <-> 5-Amino-4-oxopentanoate  (cytosol)
   Genes: hemL [ECO103_0154]

102. Porphobilinogen synthase, EC 4.2.1.24
   2 5-Amino-4-oxopentanoate -> 2 H2O + H+ + Porphobilinogen  (cytosol)
   Genes: hemB [ECO103_0348]

103. Hydroxymethylbilane synthase, EC 2.5.1.61, 4.3.1.8
   H2O + 4 Porphobilinogen -> Hydroxymethylbilane + 4 Ammonium  (cytosol)
   Genes: hemC [ECO103_4362]

104. Uroporphyrinogen-III synthase, EC 4.2.1.75
   Hydroxymethylbilane -> H2O + Uroporphyrinogen III  (cytosol)
   Genes: hemD [ECO103_4363]

105. Uroporphyrinogen methyltransferase, EC 2.1.1.107
   2 S-Adenosyl-L-methionine + Uroporphyrinogen III -> 2 S-Adenosyl-L-homocysteine + Dihydrosirohydrochlorin + H+  (cytosol)
   Genes: hemX [ECO103_4364] or cysG [ECO103_4087]

106. Sirohydrochlorin dehydrogenase (NAD), EC 1.3.1.76
   Dihydrosirohydrochlorin + NAD+ -> H+ + NADH + Sirohydrochlorin  (cytosol)
   Genes: cysG [ECO103_4087]

107. Sirohydrochlorin cobaltochelatase, EC 4.99.1.3
   Co2+ + Dihydrosirohydrochlorin -> Cobalt-precorrin-2 + 2 H+  (cytosol)
   Genes: cysG [ECO103_4087]

Subsystem: Cofactor and Prosthetic Group Biosynthesis